Organism: Brucella anthropi (strain ATCC 49188 / DSM 6882 / CCUG 24695 / JCM 21032 / LMG 3331 / NBRC 15819 / NCTC 12168 / Alc 37) (Ochrobactrum anthropi)

Sub-pathway: iminoaspartate from L-aspartate (dehydrogenase route)
Step 1 of 1: L-aspartate dehydrogenase, gene nadX (Oant_4396), UniProt A6X792, EC 1.4.1.21
  L-aspartate + NADP(+) + H2O = oxaloacetate + NH4(+) + NADPH + H(+) [RHEA:11784]
  L-aspartate + NAD(+) + H2O = oxaloacetate + NH4(+) + NADH + H(+) [RHEA:11788]
  Function: Specifically catalyzes the NAD or NADP-dependent dehydrogenation of L-aspartate to iminoaspartate.
  Evidence for the pathway: by sequence model

Sub-pathway: nicotinate D-ribonucleotide from nicotinate
Step 1 of 1: Nicotinate phosphoribosyltransferase, gene pncB (Oant_0125), UniProt A6WV52, EC 6.3.4.21
  5-phospho-alpha-D-ribose 1-diphosphate + nicotinate + ATP + H2O = nicotinate beta-D-ribonucleotide + ADP + phosphate + diphosphate [RHEA:36163]
  Function: Catalyzes the synthesis of beta-nicotinate D-ribonucleotide from nicotinate and 5-phospho-D-ribose 1-phosphate at the expense of ATP.
  Evidence for the pathway: by sequence model

Sub-pathway: quinolinate from L-kynurenine
Step 3 of 3: 3-hydroxyanthranilate 3,4-dioxygenase, gene nbaC (Oant_4402), UniProt A6X798, EC 1.13.11.6
  3-hydroxyanthranilate + O2 = (2Z,4Z)-2-amino-3-carboxymuconate 6-semialdehyde [RHEA:17953]
  Cofactors: Fe(2+)
  Function: Catalyzes the oxidative ring opening of 3-hydroxyanthranilate to 2-amino-3-carboxymuconate semialdehyde, which spontaneously cyclizes to quinolinate.
  Evidence for the pathway: by sequence model

Pathway: NAD(+) biosynthesis (cofactor biosynthesis) in Brucella anthropi (strain ATCC 49188 / DSM 6882 / CCUG 24695 / JCM 21032 / LMG 3331 / NBRC 15819 / NCTC 12168 / Alc 37) (Ochrobactrum anthropi).
